(4-aminophenyl)arsonous acid (cpd46555) in ModelSEED biochemistry

formula C6H8AsNO2, charge 0, mass 201.056; SMILES Nc1ccc([As](O)O)cc1; InChIKey VGDHRYHBCTUEPP-UHFFFAOYSA-N

Synonyms: (4-aminophenyl)arsonate; p-ASA(III)

MetaCyc CPD-24366

Formed in:
- (4-aminophenyl)arsonous acid [inside] <=> (4-aminophenyl)arsonous acid [outside] (rxn58521)
- arsanilate <=> (4-aminophenyl)arsonous acid (rxn59418)
- 3 Donor-H2 + nitarsone (III) <=> 2 H2O + 3 Acceptor + (4-aminophenyl)arsonous acid (rxn59442)
- 3 NADPH + 3 H+ + nitarsone (III) => 2 H2O + 3 NADP + (4-aminophenyl)arsonous acid (rxn59464)
Consumed in:
- O2 + Donor-H2 + (4-aminophenyl)arsonous acid <=> Arsenite + Acceptor + 4-aminocyclohexa-2,5-dien-1-one (rxn58216)
- O2 + 2 (4-aminophenyl)arsonous acid <=> 2 H+ + 2 arsanilate (rxn59785)